ModelSEED biochemistry: compounds

D-Norvaline (cpd01241): formula C5H11NO2, charge 0, mass 117.0; SMILES CCC[C@@H]([NH3+])C(=O)[O-]; InChIKey SNDPXSYFESPGGJ-SCSAIBSYSA-N; synonyms 2-Aminovaleric acid; 2-amino-pentanoic acid; 2-aminopentanoate; 2-aminopentanoic acid; 2-aminovalerate; 2-aminovalerianic acid; 2-aminovaleric acid; D-2-Aminopentanoic acid; KEGG C01799; MetaCyc CPD0-1950
Discadenine (cpd01244): formula C14H21N6O2, charge 1, mass 304.0; SMILES CC(C)=CCN=c1[nH+]cn(CCC([NH3+])C(=O)[O-])c2[nH]cnc12; InChIKey VSABNZFZVFUZGA-UHFFFAOYSA-O; synonyms 3-(3-Amino-3-carboxypropyl)-N6-(delta2-isopentenyl)-adenine; KEGG C01804; MetaCyc DISCADENINE; reaction: S-Adenosyl-L-methionine + N6-Dimethylallyladenine => 5-Methylthioadenosine + Discadenine (rxn02645)
GTP-gamma-S (cpd01245): formula C10H12N5O13P3S, charge -4, mass 536.0; SMILES Nc1nc2c(ncn2[C@@H]2O[C@H](COP(=O)([O-])OP(=O)([O-])OP([O-])([O-])=S)[C@@H](O)[C@H]2O)c(=O)[nH]1; InChIKey XOFLBQFBSOEHOG-UUOKFMHZSA-J; KEGG C01806
Haloperidol (cpd01249): formula C21H24ClFNO2, charge 1, mass 375.0; SMILES O=C(CCC[NH+]1CCC(O)(c2ccc(Cl)cc2)CC1)c1ccc(F)cc1; InChIKey LNEPOXFFQSENCJ-UHFFFAOYSA-O; KEGG C01814
Hyponitrite (cpd01252): formula H2N2O2, charge 0, mass 62.0; SMILES O=NNO; InChIKey NFMHSPWHNQRFNR-UHFFFAOYSA-N; synonyms 1,4-dihydrido-2,3-diazy-1,4-dioxy-[4]catena; H2N2O2; Hyponitrous acid; [HON=NOH]; diazenediol; dihydroxido-1kappaO,2kappaO-dinitrogen(N--N); hyponitrous acid; KEGG C01818; MetaCyc CPD-1541; ChEBI 14428; reaction: 2 NAD + 2 Hydroxylamine <=> 2 NADH + 2 H+ + Hyponitrite (rxn00017)
Indoleamine (cpd01253): formula C8H8N2, charge 0, mass 132.0; SMILES Nc1c[nH]c2ccccc12; InChIKey TXQAZWIBPGKHOX-UHFFFAOYSA-N; synonyms Indolamine; KEGG C01819
Leu-Gly-Pro (cpd01261): formula C13H23N3O4, charge 0, mass 285.0; SMILES CC(C)C[C@H]([NH3+])C(=O)NCC(=O)N1CCC[C@H]1C(=O)[O-]; InChIKey YFBBUHJJUXXZOF-UWVGGRQHSA-N; KEGG C01833
Valeramide (cpd01267): formula C5H11NO, charge 0, mass 101.0; SMILES CCCCC(N)=O; InChIKey IPWFJLQDVFKJDU-UHFFFAOYSA-N; synonyms Pentanamide; n-valeramide; pentanamide; KEGG C01842; MetaCyc CPD-586; ChEBI 16459; reaction: H2O + Valeramide => NH3 + Valerate (rxn02105)
Stipitatate (cpd01276): formula C8H4O5, charge -2, mass 180.0; SMILES O=C([O-])c1cc(O)c([O-])cc(=O)c1; InChIKey ZGKNMKBZOSTFCB-UHFFFAOYSA-L; synonyms 3,6-Dihydroxy-5-oxo-1,3,6-cycloheptatriene-1-carboxylic acid; 3,6-dihydroxy-5-oxocyclohepta-1,3,6-triene-1-carboxylate; Stipitatic acid; KEGG C01853; MetaCyc STIPIT-CPD; ChEBI 77842; reaction: H2O + Stipitatonate => CO2 + H+ + Stipitatate (rxn02656)
Streptamine (cpd01277): formula C6H15N2O4, charge 1, mass 180.0; SMILES N[C@H]1C(O)[C@@H]([NH3+])[C@H](O)C(O)[C@@H]1O; InChIKey ANLMVXSIPASBFL-XGNJAFTASA-O; KEGG C01854; MetaCyc CPD-10147
Thioacetate (cpd01279): formula C2H3OS, charge -1, mass 75.0; SMILES CC(=O)[S-]; InChIKey DUYAAUVXQSMXQP-UHFFFAOYSA-M; synonyms Thioacetat; Thioacetic acid; ethanethioate; KEGG C01857; MetaCyc CPD-435; ChEBI 30320; reaction: CoA + Thioacetate => Acetyl-CoA + H2S (rxn01349)
Xanthoaphin (cpd01282): formula C30H26O10, charge 0, mass 546.0; SMILES C[C@H]1O[C@H](C)[C@H]2O[C@@]3(O)CC(=O)c4c(O)c5c6c7c8c9c(c(O)c1c2c9c3c47)C(=O)C[C@]8(O)O[C@@H]6[C@@H](C)O[C@@H]5C; InChIKey HNUPXDLGAHSVEQ-YSPTYUJLSA-N; synonyms (1R,3R,3aS,4aS,8R,10R,10aS,11aS)-4a,11a,14-trihydroxy-1,3,8,10-tetramethyl-6,13-dioxo-3,3a,5,6,8,10,10a,11a,12,13-decahydro-1H,4aH-2,4,9,11-tetraoxadibenzo[bc,kl]coronen-7-olate; Xanthoaphin fb; KEGG C01863; MetaCyc XANTHOAPHIN; ChEBI 77712; reaction: H+ + Protoaphin aglucone <=> H2O + Xanthoaphin (rxn06468)
Zopolrestat (cpd01284): formula C19H11F3N3O3S, charge -1, mass 418.0; SMILES O=C([O-])Cc1nn(Cc2nc3cc(C(F)(F)F)ccc3s2)c(=O)c2ccccc12; InChIKey BCSVCWVQNOXFGL-UHFFFAOYSA-M; KEGG C01865
(+)-Sabinone (cpd01285): formula C10H14O, charge 0, mass 150.0; SMILES C=C1C(=O)C[C@]2(C(C)C)C[C@H]12; InChIKey PBLWMCQDAGOTPV-SCZZXKLOSA-N; synonyms (1S,5S)-4-methylidene-1-(propan-2-yl)bicyclo[3.1.0]hexan-3-one; (1S,5S)-sabinone; KEGG C01868; MetaCyc -SABINONE; ChEBI 15403; reaction: NAD + (+)-cis-Sabinol <=> NADH + H+ + (+)-Sabinone (rxn02659)
1,4-Dithiane (cpd01288): formula C4H8S2, charge 0, mass 120.0; SMILES C1CSCCS1; InChIKey LOZWAPSEEHRYPG-UHFFFAOYSA-N; KEGG C01871
2-Iodophenol (cpd01289): formula C6H5IO, charge 0, mass 220.0; SMILES Oc1ccccc1I; InChIKey KQDJTBPASNJQFQ-UHFFFAOYSA-N; synonyms 2-Jodphenol; o-Jodphenol; o-iodophenol; KEGG C01874; MetaCyc 2-IODOPHENOL; ChEBI 16706; reaction: S-Adenosyl-L-methionine + 2-Iodophenol <=> S-Adenosyl-homocysteine + H+ + 2-Iodophenol methyl ether (rxn02660)
2-Undecanone (cpd01290): formula C11H22O, charge 0, mass 170.0; SMILES CCCCCCCCCC(C)=O; InChIKey KYWIYKKSMDLRDC-UHFFFAOYSA-N; synonyms 2-Hendecanone; 2-hendecanone; Methyl nonyl ketone; Undecan-2-one; rue ketone; undecan-2-one; KEGG C01875; MetaCyc 2-UNDECANONE; ChEBI 17700; reaction: H+ + 3-Oxododecanoate => CO2 + 2-Undecanone (rxn02661)
7-Oxosteroid (cpd01295): formula C19H30O, charge 0, mass 274.0; SMILES CC12CCCC1C1C(=O)CC3CCCCC3(C)C1CC2; InChIKey YNUYWCOVJOACSH-UHFFFAOYSA-N; KEGG C01881; reaction: NADP + 7beta-Hydroxysteroid <=> NADPH + H+ + 7-Oxosteroid (rxn02665)
ADP-D-ribose (cpd01296): formula C15H21N5O14P2, charge -2, mass 557.0; SMILES Nc1ncnc2c1ncn2[C@@H]1O[C@H](COP(=O)([O-])OP(=O)([O-])O[C@H]2O[C@H](CO)[C@@H](O)[C@H]2O)[C@@H](O)[C@H]1O; InChIKey SDMADEZQMYCSNO-KEOHHSTQSA-L; synonyms C01882; KEGG C01882; reaction: H2O + ADP-D-ribosyl-[dinitrogen reductase] <=> ADP-D-ribose + [Dinitrogen reductase] (rxn06381)
Asparagusate (cpd01300): formula C4H5O2S2, charge -1, mass 149.0; SMILES O=C([O-])C1CSSC1; InChIKey AYGMEFRECNWRJC-UHFFFAOYSA-M; synonyms 1,2-dithiolane-4-carboxylate; Asparagusic acid; asparagusic acid; KEGG C01892; MetaCyc ASPARAGUSATE; ChEBI 13862; reaction: NADH + H+ + Asparagusate <=> NAD + 3-Mercapto-2-mercaptomethylpropanoate (rxn02668)
Biotin amide (cpd01301): formula C10H17N3O2S, charge 0, mass 243.0; SMILES NC(=O)CCCC[C@@H]1SC[C@@H]2NC(=O)N[C@@H]21; InChIKey XFLVBMBRLSCJAI-ZKWXMUAHSA-N; synonyms 5-[(3aS,4S,6aR)-2-oxohexahydro-1H-thieno[3,4-d]imidazol-4-yl]pentanamide; biotinamide; KEGG C01893; MetaCyc CPD-574; ChEBI 16615; reaction: H2O + Biotin amide => NH3 + BIOT (rxn00794)
Disaccharide (cpd01312): formula C12H22O11, charge 0, mass 342.0
Ferrocyanide (cpd01314): formula C6FeN6, charge -4, mass 212.0; SMILES N#[C][Fe-4]([C]#N)([C]#N)([C]#N)([C]#N)[C]#N; InChIKey UZBXBEAEWHPKAP-UHFFFAOYSA-N; synonyms Hexacyanoferrate(II); hexacyanoferrate II; hexacyanoferrate(4)-; hexacyanoferrate(II); KEGG C01913; MetaCyc CPD-15487
Galactolipid (cpd01315): formula C6H11O6R, charge 0, mass 180.0; SMILES *O[C@H]1O[C@H](CO)[C@H](O)[C@H](O)[C@@H]1O; KEGG C01915
Indometacin (cpd01321): formula C19H15ClNO4, charge -1, mass 356.0; SMILES COc1ccc2c(c1)c(CC(=O)[O-])c(C)n2C(=O)c1ccc(Cl)cc1; InChIKey CGIGDMFJXJATDK-UHFFFAOYSA-M; synonyms 1-(p-chlorobenzoyl)-5-methoxy-2-methylindole-3-acetic acid; Aconip; Indocin; Indomethacin; [1-(4-chlorobenzoyl)-5-methoxy-2-methyl-1H-indol-3-yl]acetic acid; indometacina; indometacine; indometacinum; KEGG C01926; MetaCyc CPD-10545
Isoflavanone (cpd01322): formula C15H12O2, charge 0, mass 224.0; SMILES O=C1c2ccccc2OCC1c1ccccc1; InChIKey RTRZOHKLISMNRD-UHFFFAOYSA-N; synonyms 3-phenyl-1,4-benzopyrone; 3-phenylchromen-4-one; KEGG C01927; MetaCyc CPD-15821
L-Lysinamide (cpd01325): formula C6H17N3O, charge 2, mass 147.0; SMILES NC(=O)[C@@H]([NH3+])CCCC[NH3+]; InChIKey HKXLAGBDJVHRQG-YFKPBYRVSA-P; KEGG C01930
Naphthazarin (cpd01331): formula C10H8O4, charge 0, mass 190.0; SMILES Oc1ccc(O)c2c(O)ccc(O)c12; InChIKey OVALYCIUDYJCCC-UHFFFAOYSA-N; synonyms 5,8-Dihydroxy-1,4-naphthoquinone; KEGG C01938
Okadaic acid (cpd01336): formula C44H67O13, charge -1, mass 803.0; SMILES C=C1[C@@H](O)[C@@H]2O[C@]3(CC[C@H](/C=C/[C@@H](C)[C@@H]4CC(C)=C[C@@]5(O[C@H](CC(C)(O)C(=O)[O-])CC[C@H]5O)O4)O3)CC[C@H]2O[C@@H]1[C@@H](O)C[C@H](C)[C@H]1O[C@@]2(CCCCO2)CC[C@H]1C; InChIKey QNDVLZJODHBUFM-WFXQOWMNSA-M; synonyms 9,10-deepithio-9,10-didehydroacanthifolicin; okadate; KEGG C01945; MetaCyc CPD-13256
Picolinamide (cpd01340): formula C6H6N2O, charge 0, mass 122.0; SMILES NC(=O)c1ccccn1; InChIKey IBBMAWULFFBRKK-UHFFFAOYSA-N; KEGG C01950
Pyrazinamide (cpd01343): formula C5H5N3O, charge 0, mass 123.0; SMILES NC(=O)c1cnccn1; InChIKey IPEHBUMCGVEMRF-UHFFFAOYSA-N; synonyms 2-carbamylpyrazine; 2-pyrazinecarboxamide; PYRAZINE-2-CARBOXAMIDE; Pyrazinoic acid amide; pyrazinamida; pyrazinamidum; pyrazine carboxamide; pyrazine carboxylamide; KEGG C01956; MetaCyc PYRAZINAMIDE; ChEBI 45285; reaction: H2O + Pyrazinamide => NH3 + Pyrazinoic acid (rxn20640)
Thalassemine (cpd01346): formula C8H19N4O6P, charge 0, mass 298.0; SMILES C[NH+](C)[C@@H](COP(=O)([O-])OCC[NH+]=C(N)N)C(=O)[O-]; InChIKey FRAIHXIYAIPKII-LURJTMIESA-N; synonyms L-Thalassemine; KEGG C01961
Tolylacetate (cpd01348): formula C9H10O2, charge 0, mass 150.0; SMILES CC(=O)Oc1ccc(C)cc1; InChIKey CDJJKTLOZJAGIZ-UHFFFAOYSA-N; synonyms p-Cresyl acetate; p-Tolyacetate; KEGG C01963
Tos-Ph-CH2Cl (cpd01349): formula C14H13ClO2S, charge 0, mass 280.0; SMILES Cc1ccc(S(=O)(=O)c2ccc(CCl)cc2)cc1; InChIKey SAIWYZORPMYQMI-UHFFFAOYSA-N; KEGG C01964
Trimethoprim (cpd01350): formula C14H19N4O3, charge 1, mass 291.0; SMILES COc1cc(Cc2c[nH+]c(N)nc2N)cc(OC)c1OC; InChIKey IEDVJHCEMCRBQM-UHFFFAOYSA-O; synonyms 2,4-diamino-5-(3,4,5-trimethoxybenzyl)pyrimidine; 5-[(3,4,5-trimethoxyphenyl)methyl]-2,4-pyrimidinediamine; Proloprim; Trimpex; KEGG C01965; MetaCyc CPD0-1581
beta-Maltose (cpd01355): formula C12H22O11, charge 0, mass 342.0; SMILES OC[C@H]1O[C@H](O[C@H]2[C@H](O)[C@@H](O)C(O)O[C@@H]2CO)[C@H](O)[C@@H](O)[C@@H]1O; InChIKey GUBGYTABKSRVRQ-PICCSMPSSA-N; synonyms 1-alpha-D-Glucopyranosyl-4-alpha-D-glucopyranose; 4-(alpha-D-Glucopyranosido)-alpha-glucopyranose; 4-(alpha-D-glucopyranosido)-alpha-glucopyranose; 4-(alpha-D-glucosido)-D-glucose; 4-O-alpha-D-Glucopyranosyl-D-glucose; 4-O-alpha-D-glucopyranosyl-D-glucopyranose; 4-O-alpha-D-glucopyranosyl-D-glucose; 4-O-alpha-D-glucopyranosyl-beta-D-glucopyranose; KEGG C00208, C01971, G00275; MetaCyc CPD-15717, MALTOSE; ChEBI 17306, 18147; BiGG malt; obsolete
5'-Nucleotide (cpd01364): formula C5H9O7PR, charge -1, mass 213.0
Aspulvinone G (cpd01372): formula C17H12O6, charge 0, mass 311.0; SMILES O=C1O/C(=C\c2ccc(O)cc2)C(=O)C1c1ccc(O)cc1O; InChIKey LYLYJIOHMZZUCM-AUWJEWJLSA-N; KEGG C02007
Aspulvinone H (cpd01373): formula C27H28O5, charge 0, mass 431.0; SMILES CC(C)=CCc1cc(/C=C2\OC(=O)C(c3ccc(O)c(CC=C(C)C)c3)C2=O)ccc1O; InChIKey LRMIIPGBEJPRFV-OYKKKHCWSA-N; synonyms 2-[4-hydroxy-3-(3-methylbut-2-en-1-yl)benzylidene]-4-[4-hydroxy-3-(3-methylbut-2-en-1-yl)phenyl]-5-oxo-2,5-dihydrofuran-3-olate; aspulvinone H anion; aspulvinone-h; KEGG C02008; MetaCyc ASPULVINONE-H; ChEBI 58013; reaction: 2 DMAPP + Aspulvinone E => 2 PPi + Aspulvinone H (rxn02693)
Benzimidazole (cpd01374): formula C7H6N2, charge 0, mass 118.0; SMILES c1ccc2[nH]cnc2c1; InChIKey HYZJCKYKOHLVJF-UHFFFAOYSA-N; KEGG C02009; MetaCyc BENZIMIDAZOLE; reaction: Nicotinate ribonucleotide + Benzimidazole <=> H+ + Niacin + N1-(5'-phospho-alpha-D-ribosyl)-benzimidazole (rxn43847)
Choline ester (cpd01377): formula C6H13NO2R, charge 1, mass 132.0
Cyanopyrazine (cpd01379): formula C5H3N3, charge 0, mass 105.0; SMILES N#Cc1cnccn1; InChIKey PMSVVUSIPKHUMT-UHFFFAOYSA-N; synonyms 2-Cyanopyrazine; KEGG C02018
Cyclic ketone (cpd01380): formula C6H10O, charge 0, mass 98.0; KEGG C19862; reaction: Cyclic secondary alcohol + C15602 <=> Cyclic ketone + p-Hydroquinone (rxn16590)
Cyclopentanol (cpd01381): formula C5H10O, charge 0, mass 86.0; SMILES OC1CCCC1; InChIKey XCIXKGXIYUWCLL-UHFFFAOYSA-N; synonyms Cyclopentyl alcohol; Hydroxycyclopentane; KEGG C02020; MetaCyc CYCLOPENTANOL; ChEBI 16133; reaction: NAD + Cyclopentanol <=> NADH + H+ + Cyclopentanone (rxn01855)
Cytochrome c1 (cpd01382): formula C47H58FeN4O4S2, charge 2, mass 862.0; KEGG C02021
Deoxycytosine (cpd01385): formula C4H8N3, charge 1, mass 98.0; SMILES [NH2+]=C1CC=NCN1; InChIKey ONUMEZSAZAYDSR-UHFFFAOYSA-O; synonyms 2'-Deoxycytosine; KEGG C02026